MNXR97105: Diacylglycerol kinase (18:1(9Z)/18:1(11Z))

Reaction: 1,2-Diacyl-sn-glycerol (1-(9Z)-octadecenoyl,2-(11Z)-octadecenoyl, 18:1(9Z)/18:1(11Z)) (MNXM145573) + ATP (MNXM3) = 1-(9Z)-octadecenoyl,2-(11Z)-octadecenoyl-sn-glycerol 3-phosphate (MNXM145697) + ADP (MNXM40333)
Not balanced or not checked.

The same reaction in each source database:
- BiGG DAGK1819Z18111Z (Diacylglycerol kinase (18:1(9Z)/18:1(11Z))): ADP C10H12N5O10P2 + H+ + 1-(9Z)-octadecenoyl,2-(11Z)-octadecenoyl-sn-glycerol 3-phosphate = ATP C10H12N5O13P3 + 1,2-Diacyl-sn-glycerol (1-(9Z)-octadecenoyl,2-(11Z)-octadecenoyl, 18:1(9Z)/18:1(11Z))
- BiGG DAGK1819Z18111Zh (Diacylglycerol kinase (18:1(9Z)/18:1(11Z)), chloroplast): ADP C10H12N5O10P2 + H+ + 1-(9Z)-octadecenoyl,2-(11Z)-octadecenoyl-sn-glycerol 3-phosphate = 1,2-Diacyl-sn-glycerol (1-(9Z)-octadecenoyl,2-(11Z)-octadecenoyl, 18:1(9Z)/18:1(11Z)) + ATP C10H12N5O13P3
- ModelSEED rxn34888 (diacylglycerol kinase (18:1(9Z)/18:1(11Z)); R_DAGK1819Z18111Z): ATP + 1,2-Diacyl-sn-glycerol (1-(9Z)-octadecenoyl,2-(11Z)-octadecenoyl, 18:1(9Z)/18:1(11Z)) = ADP + H+ + 1-(9Z)-octadecenoyl,2-(11Z)-octadecenoyl-sn-glycerol 3-phosphate
- ModelSEED rxn34889 (diacylglycerol kinase (18:1(9Z)/18:1(11Z)), chloroplast; R_DAGK1819Z18111Zh; diacylglycerol kinase (18:1(9Z)/18:1(11Z))): ATP + 1,2-Diacyl-sn-glycerol (1-(9Z)-octadecenoyl,2-(11Z)-octadecenoyl, 18:1(9Z)/18:1(11Z)) = ADP + H+ + 1-(9Z)-octadecenoyl,2-(11Z)-octadecenoyl-sn-glycerol 3-phosphate
